Caption: Metabolic pathway of ectoine in M. alcaliphilum 20Z. Ask aspartate kinase, AsdH b-aspartate-semialdehyde-dehydrogenase, EctB l-2,4-diaminobutyrate transaminase, EctA l-2,4-diaminobutyrateNγ-acetyltransferase, EctC ectoine synthase, EctD ectoine hydroxylase, DoeA ectoine hydrolase, DoeB Nα-acetyl-l-2,4-diaminobutyrate deacetylase, DoeD l-2,4-diaminobutyrate transaminase, DoeC aspartate-semialdehyde dehydrogenase, Ask aspartate
Paper: Enhanced production of ectoine from methane using metabolically engineered Methylomicrobium alcaliphilum 20Z. Sukhyeong Cho, et al. Biotechnol Biofuels Bioprod. 2022;15:5. PMC8759281, F1
Pathway figure: Enhanced production of ectoine from methane using metabolically engineered Methylomicrobium alcaliphilum 20Z
